Relations of Homo sapiens BRF1 in PhosphoSitePlus, through Pathway Commons

BRF1 has its phosphorylation controlled by PLK1 [PMID 18669648, 21712546, 22115753, 22281053, 27184836].